Type: protein
Organism: Homo sapiens

Targets:
1. [this protein] up-regulates the quantity of D-threo-isocitrate(3-) (small molecule) by relocalization. PMID 29651165
2. [this protein] up-regulates the quantity of citrate(3-) (small molecule) by relocalization. PMID 29651165

Regulator: SLC25A1
Identifier: P53007
Protein name: Tricarboxylate transport protein, mitochondrial